MNXR179734: galactoside 2-alpha-L-fucosyltransferase / xyloglucan alpha-(1,2)-fucosyltransferase (FUT1) (FT1)

Reaction: GDP (MNXM1103285) + Monofucosyllactoisooctaosylceramide (MNXM736118) = GDP-L-fucose (MNXM1106004) + para-isopropylaniline (MNXM159203)
Not balanced or not checked.
Compounds:
- GDP (MNXM1103285; chebi:58189), C10H12N5O11P2, charge -3, SMILES NC1=NC2=C(N=CN2[C@@H]2O[C@H](COP(=O)([O-])OP(=O)([O-])[O-])[C@@H](O)[C@H]2O)C(=O)N1
- Monofucosyllactoisooctaosylceramide (MNXM736118; seedM:cpd21655)
- GDP-L-fucose (MNXM1106004; seedM:cpd00272), C16H23N5O15P2, charge -2, SMILES C[C@@H]1O[C@@H](OP(=O)([O-])OP(=O)([O-])OC[C@H]2O[C@@H](N3C=NC4=C3N=C(N)NC4=O)[C@H](O)[C@@H]2O)[C@@H](O)[C@H](O)[C@@H]1O
- para-isopropylaniline (MNXM159203; chebi:43405), C9H13N, charge 0, SMILES CC(C)C1=CC=C(N)C=C1
EC numbers: 2.4.1.69 (type 1 galactoside alpha-(1,2)-fucosyltransferase)

The same reaction in each source database:
- ModelSEED rxn31298 (galactoside 2-alpha-L-fucosyltransferase / xyloglucan alpha-(1,2)-fucosyltransferase (FUT1) (FT1); R_R06085N_c): GDP-L-fucose + iso-nLc8Cer = GDP + Monofucosyllactoisooctaosylceramide
